(3R)-hydroxy-(11Z)-eicosenoyl-CoA + NAD(+) = 3-oxo-(11Z)-eicosenoyl-CoA + NADH + H(+)
Rhea reaction RHEA:86179

Left side:
- (3R)-hydroxy-(11Z)-eicosenoyl-CoA [(3R,11Z)-3-hydroxyicosenoyl-CoA(4−)]: CHEBI:76387; formula C41H68N7O18P3S, charge -4; SMILES CCCCCCCC/C=C\CCCCCCC[C@@H](O)CC(=O)SCCNC(=O)CCNC(=O)[C@H](O)C(C)(C)COP(=O)([O-])OP(=O)([O-])OC[C@H]1O[C@@H](n2cnc3c(N)ncnc32)[C@H](O)[C@@H]1OP(=O)([O-])[O-]
- NAD(+) [NAD(1−)]: CHEBI:57540; formula C21H26N7O14P2, charge -1; SMILES NC(=O)c1ccc[n+]([C@@H]2O[C@H](COP(=O)([O-])OP(=O)([O-])OC[C@H]3O[C@@H](n4cnc5c(N)ncnc54)[C@H](O)[C@@H]3O)[C@@H](O)[C@H]2O)c1
Right side:
- 3-oxo-(11Z)-eicosenoyl-CoA [(11Z)-3-oxoicosa-11-enoyl-CoA(4−)]: CHEBI:74011; formula C41H66N7O18P3S, charge -4; SMILES CCCCCCCC/C=C\CCCCCCCC(=O)CC(=O)SCCNC(=O)CCNC(=O)[C@H](O)C(C)(C)COP(=O)([O-])OP(=O)([O-])OC[C@H]1O[C@@H](n2cnc3c(N)ncnc32)[C@H](O)[C@@H]1OP(=O)([O-])[O-]
- NADH [NADH(2−)]: CHEBI:57945; formula C21H27N7O14P2, charge -2; SMILES NC(=O)C1=CN([C@@H]2O[C@H](COP(=O)([O-])OP(=O)([O-])OC[C@H]3O[C@@H](n4cnc5c(N)ncnc54)[C@H](O)[C@@H]3O)[C@@H](O)[C@H]2O)C=CC1
- H(+) [hydron]: CHEBI:15378; formula H, charge 1; SMILES [H+]
Reaction SMILES (left to right): CCCCCCCC/C=C\CCCCCCC[C@@H](O)CC(=O)SCCNC(=O)CCNC(=O)[C@H](O)C(C)(C)COP(=O)([O-])OP(=O)([O-])OC[C@H]1O[C@@H](N2C=NC3=C2N=CN=C3N)[C@H](O)[C@@H]1OP(=O)([O-])[O-].NC(=O)C1=CC=C[N+]([C@@H]2O[C@H](COP(=O)([O-])OP(=O)([O-])OC[C@H]3O[C@@H](N4C=NC5=C4N=CN=C5N)[C@H](O)[C@@H]3O)[C@@H](O)[C@H]2O)=C1>>CCCCCCCC/C=C\CCCCCCCC(=O)CC(=O)SCCNC(=O)CCNC(=O)[C@H](O)C(C)(C)COP(=O)([O-])OP(=O)([O-])OC[C@H]1O[C@@H](N2C=NC3=C2N=CN=C3N)[C@H](O)[C@@H]1OP(=O)([O-])[O-].NC(=O)C1=CN([C@@H]2O[C@H](COP(=O)([O-])OP(=O)([O-])OC[C@H]3O[C@@H](N4C=NC5=C4N=CN=C5N)[C@H](O)[C@@H]3O)[C@@H](O)[C@H]2O)C=CC1.[H+]
Status: preliminary, chemically balanced.
Comment: Inferred from experimental evidence in parent RHEA:78935.
Specific form of: a long-chain (3R)-hydroxyacyl-CoA + NAD(+) = a long-chain 3-oxo-fatty acyl-CoA + NADH + H(+) (RHEA:78935)

Enzymes curated in Swiss-Prot (3 proteins, 3 organisms):
- Homo sapiens (Human): HSD17B4, Peroxisomal multifunctional enzyme type 2 (P51659; physiological direction left-to-right; curator inference; PMID:11734571, PMID:15060085)
- Mus musculus (Mouse): Hsd17b4, Peroxisomal multifunctional enzyme type 2 (P51660; physiological direction left-to-right; by similarity)
- Rattus norvegicus (Rat): Hsd17b4, Peroxisomal multifunctional enzyme type 2 (P97852; physiological direction left-to-right; by similarity)

Literature: PMID:35951481
